# (Gal)2 (GalNAc)1 (GlcNAc)1 (LFuc)1
KEGG glycan G11138

[Properties]
- Mass: 894.8
- Composition: (Gal)2 (GalNAc)1 (GlcNAc)1 (LFuc)1

[Cross-references]
- GlyTouCan: G74814JR
- JCGGDB: JCGG-STR015394

[References]
- Guerardel Y et al. Identification of the blood group Lewis(a) determinant in the oviducal mucins of Xenopus tropicalis. FEBS Lett 554:330-6 (2003) PMID:14623089
